ScrR regulon
Alteromonadales bacterium TW-7, RegPrecise 3

Biological process: Sucrose utilization
Effector: Sucrose
Regulator family: LacI
Regulator locus tag: ATW7_02157
Regulog: ScrR - Alteromonadales
Regulator type: Transcription factor
Regulation mode: repressor
Size: 4 genes in 3 operons
Method: comparative genomics reconstruction; positions are relative to the first gene's start codon

Regulated operons:
Operon omp(Scr)-scrK
  Site: TTACTTAATCGATTAAGTAA at -61 (score 6.4)
  omp(Scr) (ATW7_02142): Predicted sucrose-specific TonB-dependent receptor
  scrK (ATW7_02137): Fructokinase (EC 2.7.1.4)
Operon scrT
  Site: AATCTTAATCGATTAAGATA at -158 (score 7)
  scrT (ATW7_02147): Predicted sucrose permease, MFS family, FucP subfamily
Operon scrP
  Site: TATCTTAATCGATTAAGATT at -38 (score 7)
  scrP (ATW7_02152): Sucrose phosphorylase (EC 2.4.1.7)
